XMP biosynthesis via salvage pathway in Proteus mirabilis (strain HI4320)

Class: Purine metabolism

Sub-pathway: XMP from xanthine
Step 1 of 1: Xanthine-guanine phosphoribosyltransferase, gene gpt (PMI0366), UniProt B4EUU7, EC 2.4.2.-, 2.4.2.22
  guanine + 5-phospho-alpha-D-ribose 1-diphosphate => GMP + diphosphate [RHEA:25424]
  xanthine + 5-phospho-alpha-D-ribose 1-diphosphate => XMP + diphosphate [RHEA:10800]
  hypoxanthine + 5-phospho-alpha-D-ribose 1-diphosphate => IMP + diphosphate [RHEA:17973]
  Cofactors: Mg(2+)
  Location: Cell inner membrane; Peripheral membrane protein
  Evidence for the pathway: by sequence model
